Text mining of the figure suggests these Homo sapiens genes: CD47, SIRPA, CXCL10, TLR2, TLR4, MTOR, CCR2, CCL2, NLRP3, CD4

Caption: Autophagy mediates macrophage reprogramming of the tumour immune microenvironment hypoxia and ROS in TME initiate macrophage autophagy, increase extracellular ATP concentration, promote NK cell and macrophage infiltration and reduce IFN‐1 secretion and T‐cell infiltration. At the same time, the phagocytosis of macrophages was reduced by CD47/SIRPα. DAMPs, CCL2 and IL‐6 can also trigger macrophage NF‐κB to mediate autophagy, chemotactic macrophage differentiation to M2 phenotype and reduce the release of inflammatory factors. Notably, autophagy‐secreted TRAPs also can chemotactic the M2 phenotype of macrophages. In addition, the enhancement of macrophage autophagy can effectively block the accumulation of DAMPs in mitochondria and avoid starting the focal death pathway to secrete pro‐inflammatory factors such as IL‐1β and IL‐18. The clearance of apoptotic cells by TIM4 will trigger autophagy mediated by LCA pathway in macrophages to promote the secretion of anti‐inflammatory factors and inhibit the secretion of pro‐inflammatory factors. To sum up, the effect of autophagy secretion of tumour cells on macrophages and autophagy of macrophages themselves will promote the polarization of macrophages into M2 phenotype and promote tumour metastasis and angiogenesis
Paper: Non‐apoptotic regulated cell death mediates reprogramming of the tumour immune microenvironment by macrophages. Chengpeng Sun, et al. J Cell Mol Med. 2024 Apr;28(8). PMC11037416, F3
Pathway figure: Non‐apoptotic regulated cell death mediates reprogramming of the tumour immune microenvironment by macrophages
